kallikrein 13
KEGG ortholog K09463
Symbol: KLK13
EC: 3.4.21.119

Functional classification
- KEGG Orthology (KO) > Brite Hierarchies > Protein families: metabolism > Peptidases and inhibitors
- Enzymes > 3. Hydrolases > 3.4  Acting on peptide bonds (peptidases) > 3.4.21  Serine endopeptidases > 3.4.21.119  kallikrein 13
- Peptidases and inhibitors > Serine peptidases > Family S1: chymotrypsin family

Genes in model organisms
- Homo sapiens (human): KLK13
- Mus musculus (house mouse): Klk13
- Rattus norvegicus (rat): Klk13

References
- Yao C et al. Tissue kallikrein mK13 is a candidate processing enzyme for the precursor of interleukin-1beta in the submandibular gland of mice. J Biol Chem 281:7968-76 (2006) PMID:16423834
- Florou D et al. The kallikrein-related peptidase 13 (KLK13) gene is substantially up-regulated after exposure of gastric cancer cells to antineoplastic agents. Tumour Biol 33:2069-78 (2012) PMID:22948777
